Curated chemical-gene interactions, Comparative Toxicogenomics Database
Organism: Homo sapiens

The compound results in increased expression of mRNA:
- APAF1, ATM, BAK1, BAX, BCL10, BCL2L2, BFAR, BIK, BOK, CASP1, CASP10, CASP2, CASP3, CASP4, CASP5, CASP8AP2, CD40, CD70, CHEK1, CHEK2, CIDEA, CIDEB, CRADD, DAPK2, DFFA, DFFB, FADD, FASLG, GADD45A, HRK, LTA, LTBR, MCL1, NOD1, RIPK2, RPA3, TANK, TNFRSF10A, TNFRSF10B, TNFRSF10C, TNFRSF11B, TNFRSF1A, TNFRSF21, TNFRSF8, TNFRSF9, TNFSF10, TNFSF13, TNFSF15, TNFSF4, TNFSF8, TP53, TP63, TRAF3, TRAF5, TRAF6 (PMID 32508146)
- CCL21, CCNC, UGT1A4 (PMID 21953288)
- DDIT3 (PMID 25870318)
- GCLC (PMID 27369375)

The compound results in decreased expression of mRNA:
- BABAM2, BAG1, BAG3, BAG4, BCL2, BCL2A1, BCL2L11, BIRC2, BIRC3, BIRC5, CASP6, CASP7, CASP8, CASP9, FASLG, NAIP, TNF, TNFRSF10D (PMID 32508146)
- CSF2, CYP1A1, CYP2E1 (PMID 21953288)

The compound results in increased expression of protein:
- ATF4, DDIT3, ORAI1, STIM1 (PMID 25870318)
- BAX, CHEK2, H2AX, PRKDC (PMID 31715134)
- GCLC, GSR, GSTA1, NQO1 (PMID 27369375)
- CASP3, CASP9 (PMID 32508146)
- TP53 (PMID 22285236)

The compound results in decreased expression of protein:
- CCND1, CCND3, CDK2, CDK4, CDK6 (PMID 27369375)
- BAX, BCL2, TP53 (PMID 22285236)
- MCL1 (PMID 25078063)

The compound results in increased phosphorylation of protein:
- MAPK1, MAPK3 (PMID 25078063)
- ATM (PMID 31715134)
- H2AX (PMID 38724177)

The compound results in increased expression of protein modified form:
- CHEK1, CHEK2, H2AX (PMID 27369375)

The compound results in decreased phosphorylation of protein:
- EIF4EBP1, PDK1, RPS6KB1 (PMID 25078063)

The compound results in increased activity of protein:
- CASP3 (PMID 22285236)
- CASP7 (PMID 25078063)

The compound results in increased cleavage of protein:
- CASP4 (PMID 25870318)
- PARP1 (PMID 31715134)

The compound results in increased degradation of protein:
- SQSTM1 (PMID 25078063)

The compound results in increased splicing of mRNA:
- XBP1 (PMID 25870318)

Interactions in context:
- the compound results in decreased phosphorylation of and results in decreased expression of AKT1 protein (PMID 25078063)
- 2-aminoethoxydiphenyl borate inhibits the reaction [the compound results in increased expression of ATF4 protein] (PMID 25870318)
- Acetylcysteine inhibits the reaction [the compound results in increased phosphorylation of ATM protein] (PMID 31715134)
- [the compound co-treated with Lipopolysaccharides] results in decreased expression of CASP10 mRNA (PMID 22777745)
- 3-methyladenine promotes the reaction [the compound results in increased activity of CASP3 protein] (PMID 25078063)
- 4-phenylbutyric acid inhibits the reaction [the compound results in increased activity of CASP3 protein] (PMID 25870318)
- Chloroquine promotes the reaction [the compound results in increased activity of CASP3 protein] (PMID 25078063)
- pyrazolanthrone promotes the reaction [the compound results in increased activity of CASP3 protein] (PMID 25078063)
- 3-methyladenine promotes the reaction [the compound results in increased activity of CASP7 protein] (PMID 25078063)
- 4-phenylbutyric acid inhibits the reaction [the compound results in increased activity of CASP7 protein] (PMID 25870318)
- Chloroquine promotes the reaction [the compound results in increased activity of CASP7 protein] (PMID 25078063)
- pyrazolanthrone promotes the reaction [the compound results in increased activity of CASP7 protein] (PMID 25078063)
- [the compound co-treated with Lipopolysaccharides] results in increased expression of CCL21 mRNA (PMID 22777745)
- [the compound co-treated with Lipopolysaccharides] results in increased expression of CCL4 mRNA (PMID 22777745)
- [the compound co-treated with Lipopolysaccharides] results in decreased expression of CCNC mRNA (PMID 22777745)
- Acetylcysteine inhibits the reaction [the compound results in increased expression of CHEK2 protein] (PMID 31715134)
- [the compound co-treated with Lipopolysaccharides] results in decreased expression of CRYAB mRNA (PMID 22777745)
- [the compound co-treated with Lipopolysaccharides] results in decreased expression of CSF2 mRNA (PMID 22777745)
- [the compound co-treated with Lipopolysaccharides] results in decreased expression of CXCL10 mRNA (PMID 22777745)
- [the compound co-treated with Lipopolysaccharides] results in decreased expression of CYP2E1 mRNA (PMID 22777745)
- [the compound co-treated with Lipopolysaccharides] results in decreased expression of CYP7A1 mRNA (PMID 22777745)
- [the compound co-treated with Lipopolysaccharides] results in decreased expression of DDB1 mRNA (PMID 22777745)
- 2-aminoethoxydiphenyl borate inhibits the reaction [the compound results in increased expression of DDIT3 protein] (PMID 25870318)
- [the compound co-treated with Lipopolysaccharides] results in decreased expression of ERCC1 mRNA (PMID 22777745)
- [the compound co-treated with Lipopolysaccharides] results in decreased expression of FASLG mRNA (PMID 22777745)
- [the compound co-treated with Lipopolysaccharides] results in decreased expression of FMO1 mRNA (PMID 22777745)
- NFE2L2 protein promotes the reaction [the compound results in increased expression of GCLC protein] (PMID 27369375)
- [the compound co-treated with Lipopolysaccharides] results in increased expression of GPX1 mRNA (PMID 22777745)
- [the compound co-treated with Lipopolysaccharides] results in increased expression of GSR mRNA (PMID 22777745)
- Acetylcysteine inhibits the reaction [the compound results in increased expression of H2AX protein] (PMID 31715134)
- NFE2L2 protein inhibits the reaction [the compound results in increased expression of H2AX protein modified form] (PMID 27369375)
- [the compound co-treated with Lipopolysaccharides] results in decreased expression of HSP90AB1 mRNA (PMID 22777745)
- [the compound co-treated with Lipopolysaccharides] results in increased expression of HSPA1A mRNA (PMID 22777745)
- [the compound co-treated with Lipopolysaccharides] results in decreased expression of HSPA2 mRNA (PMID 22777745)
- [the compound co-treated with Lipopolysaccharides] results in decreased expression of HSPA5 mRNA (PMID 22777745)
- [the compound co-treated with Lipopolysaccharides] results in increased expression of HSPH1 mRNA (PMID 22777745)
- [the compound co-treated with Lipopolysaccharides] results in increased expression of IL18 mRNA (PMID 22777745)
- [the compound co-treated with Lipopolysaccharides] results in decreased expression of IL1A mRNA (PMID 22777745)
- [the compound co-treated with Lipopolysaccharides] results in decreased expression of IL1B mRNA (PMID 22777745)
- [the compound co-treated with Lipopolysaccharides] results in decreased expression of IL6 mRNA (PMID 22777745)
- [the compound co-treated with Lipopolysaccharides] results in decreased expression of LTA mRNA (PMID 22777745)
- 3-methyladenine promotes the reaction [the compound results in decreased expression of MCL1 protein] (PMID 25078063)
- Chloroquine promotes the reaction [the compound results in decreased expression of MCL1 protein] (PMID 25078063)
- pyrazolanthrone promotes the reaction [the compound results in decreased expression of MCL1 protein] (PMID 25078063)
- the compound results in decreased phosphorylation of and results in decreased expression of MTOR protein (PMID 25078063)
- the compound results in increased expression of and affects the localization of NFE2L2 protein (PMID 27369375)
- [the compound co-treated with Lipopolysaccharides] results in decreased expression of NOS2 mRNA (PMID 22777745)
- 2-aminoethoxydiphenyl borate inhibits the reaction [the compound results in increased expression of ORAI1 protein] (PMID 25870318)
- [the compound co-treated with Lipopolysaccharides] results in decreased expression of POR mRNA (PMID 22777745)
- Acetylcysteine inhibits the reaction [the compound results in increased expression of PRKDC protein] (PMID 31715134)
- [the compound co-treated with Lipopolysaccharides] results in decreased expression of PTGS1 mRNA (PMID 22777745)
- [the compound co-treated with Lipopolysaccharides] results in decreased expression of RAD50 mRNA (PMID 22777745)
- [the compound co-treated with Lipopolysaccharides] results in decreased expression of SERPINE1 mRNA (PMID 22777745)
- [the compound co-treated with Lipopolysaccharides] results in decreased expression of TNF mRNA (PMID 22777745)
- Acetylcysteine inhibits the reaction [the compound results in increased expression of TP53 protein] (PMID 31715134)
- [the compound co-treated with Lipopolysaccharides] results in increased expression of UGT1A4 mRNA (PMID 22777745)
- [the compound co-treated with Lipopolysaccharides] results in decreased expression of XRCC1 mRNA (PMID 22777745)

Effects on cell and tissue processes:
- [Tamoxifen co-treated with the compound] results in increased apoptotic process, in Mammary Glands, Human, Cell Line (PMID 30980508)
- the compound promotes the reaction [enzalutamide results in increased apoptotic process], in Prostate, Cell Line, Tumor (PMID 30980508)
- the compound promotes the reaction [enzalutamide results in increased apoptotic process], in Prostate, Cell Line (PMID 30980508)
- the compound promotes the reaction [Tamoxifen results in increased apoptotic process], in MCF-7 Cells (PMID 30980508)
- the compound results in increased apoptotic process, in Stomach, Cell Line, Tumor (PMID 31715134)
- the compound results in increased apoptotic process, in Hep G2 Cells (PMID 30084279)
- the compound results in increased apoptotic process, in Hepatocytes, Cell Line, Tumor (PMID 30084279)
- the compound results in increased autophagosome assembly, in Hep G2 Cells (PMID 30084279)
- the compound results in increased autophagosome assembly, in Hepatocytes, Cell Line, Tumor (PMID 30084279)
- Acetylcysteine inhibits the reaction [the compound results in increased cell death], in Stomach, Cell Line, Tumor (PMID 31715134)
- [the compound co-treated with Lipopolysaccharides] results in increased cell death, in Hep G2 Cells (PMID 22777745)
- the compound results in increased cell death, in MCF-7 Cells (PMID 27497765)
- the compound results in increased cell death, in Breast, Cell Line, Tumor (PMID 27497765)
- the compound results in increased cell death, in Lung, Cell Line, Tumor (PMID 27497765)
- the compound results in increased cell death, in Stomach, Cell Line, Tumor (PMID 31715134)
- the compound results in decreased cell population proliferation, in Hep G2 Cells (PMID 21953288)
- [Tamoxifen co-treated with the compound] results in decreased cellular metabolic process, in Mammary Glands, Human, Cell Line (PMID 30980508)
- the compound promotes the reaction [enzalutamide results in decreased cellular metabolic process], in Prostate, Cell Line, Tumor (PMID 30980508)
- the compound promotes the reaction [enzalutamide results in decreased cellular metabolic process], in Prostate, Cell Line (PMID 30980508)
- the compound promotes the reaction [Tamoxifen results in decreased cellular metabolic process], in MCF-7 Cells (PMID 30980508)
- the compound results in decreased cellular metabolic process, in Stomach, Cell Line, Tumor (PMID 31715134)
- the compound results in decreased cellular metabolic process, in Hep G2 Cells (PMID 30084279)
- the compound results in decreased cellular metabolic process, in Hepatocytes, Cell Line, Tumor (PMID 30084279)
- the compound results in decreased cellular metabolic process, in Breast, Cell Line, Tumor (PMID 32508146)
- Acetylcysteine inhibits the reaction [the compound results in increased cellular response to DNA damage stimulus], in Stomach, Cell Line, Tumor (PMID 31715134)
- the compound results in increased cellular response to DNA damage stimulus, in Stomach, Cell Line, Tumor (PMID 31715134)
- [the compound co-treated with Lipopolysaccharides] results in increased detection of oxidative stress, in Hep G2 Cells (PMID 22777745)
- the compound results in increased detection of oxidative stress, in Hep G2 Cells (PMID 21953288)
- [[enzalutamide co-treated with the compound] results in increased negative regulation of mitotic cell cycle] which results in increased G0 to G1 transition, in Prostate, Cell Line (PMID 30980508)
- [[Tamoxifen co-treated with the compound] results in increased negative regulation of mitotic cell cycle] which results in increased G0 to G1 transition, in Mammary Glands, Human, Cell Line (PMID 30980508)
- [the compound affects mitotic cell cycle process] which results in increased G0 to G1 transition, in Hep G2 Cells (PMID 30084279)
- [the compound affects mitotic cell cycle process] which results in increased G0 to G1 transition, in Human Umbilical Vein Endothelial Cells, Cell Line (PMID 30084279)
- the compound promotes the reaction [[enzalutamide results in increased negative regulation of mitotic cell cycle] which results in increased G0 to G1 transition], in Prostate, Cell Line, Tumor (PMID 30980508)
- the compound promotes the reaction [[Tamoxifen results in increased negative regulation of mitotic cell cycle] which results in increased G0 to G1 transition], in MCF-7 Cells (PMID 30980508)
- [the compound affects mitotic cell cycle process] which results in increased G2/M transition of mitotic cell cycle, in Hep G2 Cells (PMID 30084279)
- [the compound affects mitotic cell cycle process] which results in increased G2/M transition of mitotic cell cycle, in Hepatocytes, Cell Line, Tumor (PMID 30084279)
- [the compound affects mitotic cell cycle process] which results in increased G2/M transition of mitotic cell cycle, in Human Umbilical Vein Endothelial Cells, Cell Line (PMID 30084279)
- the compound affects glutathione metabolic process, in Hep G2 Cells (PMID 27369375)
- [the compound affects glutathione metabolic process] which results in decreased abundance of Glutathione, in Hep G2 Cells (PMID 27369375)
- the compound results in increased mitochondrial depolarization, in Hep G2 Cells (PMID 21953288)
- the compound affects mitotic cell cycle process, in Hep G2 Cells (PMID 30084279)
- the compound affects mitotic cell cycle process, in Hepatocytes, Cell Line, Tumor (PMID 30084279)
- the compound affects mitotic cell cycle process, in Human Umbilical Vein Endothelial Cells, Cell Line (PMID 30084279)
- the compound affects mitotic G1 phase, in Hep G2 Cells (PMID 25078063)
- the compound affects mitotic S phase, in Hep G2 Cells (PMID 25078063)
- the compound results in increased negative regulation of cell cycle G1/S phase transition, in Pluripotent Stem Cells, Hepatocytes, Cells, Cultured (PMID 38724177)
- the compound results in increased negative regulation of glutathione biosynthetic process, in Pluripotent Stem Cells, Hepatocytes, Cells, Cultured (PMID 38724177)
- [enzalutamide co-treated with the compound] results in increased negative regulation of mitotic cell cycle, in Prostate, Cell Line (PMID 30980508)
- [Tamoxifen co-treated with the compound] results in increased negative regulation of mitotic cell cycle, in Mammary Glands, Human, Cell Line (PMID 30980508)
- 3-methyladenine promotes the reaction [the compound results in increased positive regulation of apoptotic process], in Hep G2 Cells (PMID 25078063)
- ATG7 affects the reaction [the compound results in increased positive regulation of apoptotic process], in Hep G2 Cells (PMID 25078063)
- Chloroquine promotes the reaction [the compound results in increased positive regulation of apoptotic process], in Hep G2 Cells (PMID 25078063)
- the compound results in increased positive regulation of apoptotic process, in Hep G2 Cells (PMID 25078063)
- the compound results in increased positive regulation of apoptotic process, in Pluripotent Stem Cells, Hepatocytes, Cells, Cultured (PMID 38724177)
- the compound results in increased positive regulation of autophagy, in Hep G2 Cells (PMID 25078063)
- Acetylcysteine inhibits the reaction [the compound results in increased positive regulation of cell death], in Hep G2 Cells (PMID 27369375)
- Acetylcysteine inhibits the reaction [[the compound results in increased positive regulation of cell death] which results in decreased abundance of Adenosine Triphosphate], in Hep G2 Cells (PMID 27369375)
- NFE2L2 protein inhibits the reaction [the compound results in increased positive regulation of cell death], in Hep G2 Cells (PMID 27369375)
- NFE2L2 protein inhibits the reaction [[the compound results in increased positive regulation of cell death] which results in decreased abundance of Adenosine Triphosphate], in Hep G2 Cells (PMID 27369375)
- the compound results in increased positive regulation of cell death, in Hep G2 Cells (PMID 27369375)
- [the compound results in increased positive regulation of cell death] which results in decreased abundance of Adenosine Triphosphate, in Hep G2 Cells (PMID 27369375)
- 4-phenylbutyric acid inhibits the reaction [the compound results in increased positive regulation of endoplasmic reticulum stress-induced intrinsic apoptotic signaling pathway], in Hep G2 Cells (PMID 25870318)
- ORAI1 protein promotes the reaction [the compound results in increased positive regulation of endoplasmic reticulum stress-induced intrinsic apoptotic signaling pathway], in Hep G2 Cells (PMID 25870318)
- the compound results in increased positive regulation of endoplasmic reticulum stress-induced intrinsic apoptotic signaling pathway, in Hep G2 Cells (PMID 25870318)
- the compound results in increased positive regulation of ERK1 and ERK2 cascade, in Hep G2 Cells (PMID 25078063)
- the compound results in increased positive regulation of JNK cascade, in Hep G2 Cells (PMID 25078063)
- the compound results in increased positive regulation of MAPK cascade, in Hep G2 Cells (PMID 25078063)
- the compound results in increased positive regulation of p38MAPK cascade, in Hep G2 Cells (PMID 25078063)
- the compound results in increased positive regulation of protein import into nucleus, in Hep G2 Cells (PMID 27369375)
- [the compound results in increased positive regulation of protein import into nucleus] which affects the localization of NFE2L2 protein, in Hep G2 Cells (PMID 27369375)
- the compound results in increased positive regulation of reactive oxygen species biosynthetic process, in Hep G2 Cells (PMID 27369375)
- the compound results in increased positive regulation of reactive oxygen species biosynthetic process, in Pluripotent Stem Cells, Hepatocytes, Cells, Cultured (PMID 38724177)
- the compound results in increased protein lipidation, in Hep G2 Cells (PMID 30084279)
- the compound results in increased protein lipidation, in Hepatocytes, Cell Line, Tumor (PMID 30084279)
- Acetylcysteine inhibits the reaction [the compound results in increased reactive oxygen species biosynthetic process], in Stomach, Cell Line, Tumor (PMID 31715134)
- the compound results in increased reactive oxygen species biosynthetic process, in Stomach, Cell Line, Tumor (PMID 31715134)
- the compound results in increased regulation of cell cycle, in Hep G2 Cells (PMID 27369375)
- 2-aminoethoxydiphenyl borate inhibits the reaction [the compound affects regulation of cytosolic calcium ion concentration], in Hep G2 Cells (PMID 25870318)
- the compound affects regulation of cytosolic calcium ion concentration, in Hep G2 Cells (PMID 25870318)
- the compound affects regulation of mitochondrial membrane potential, in Stomach, Cell Line, Tumor (PMID 31715134)
- the compound affects regulation of store-operated calcium entry, in Hep G2 Cells (PMID 25870318)

Compound: usnic acid (MeSH C073339)
